Increase, mucous
Key event 1373, AOP-Wiki

Level of organisation: Molecular
Upstream events: Activation, PTGS-1 (Prostaglandin-endoperoxide synthase 1)
Downstream events: Activate, mucosal defense

Part of:
- Gastric ulcer formation (AOP 217, as key event)